Regulated operon: dacF-spoIIAAB-sigF
Species: Bacillus subtilis 168
Database: DBTBS 4.1

Genes; Synonyms; Direction; Genome position; function, COG ID and conserved groups, where given
dacF; -; 2445094..2446263; COG1686M; dacF-BAC-1 dacF-BAC-2
spoIIAA; -; 2444645..2444998; COG1366T; spoIIAA-BAC
spoIIAB; -; 2444208..2444648; COG2172T; x1348-CLO
sigF; spoIIAC; -; 2443429..2444196; COG1191K; sigF-BAC
Operon evidence: Northern blotting (2.9 kb transcript)
Reference: Wu JJ, et al. (1989), Wu JJ, et al. (1992), BSORF
Comments: Internal promoter in front of spoIIAA, leading to a 1.7 kb transcript.
Binding factor
Regulation; Location; Absolute position; Binding seq.(cis-element); Experimental evidence
SigF; Promoter; -37:+3; 2446286..2446325; GGCGTATAAAACCATCACGCTTGGAAAAAATAAAAAGGAT
Wu JJ, et al. (1992): NB PE Schuch R & Piggot PJ (1994): RG
SigG; Promoter; -37:+3; 2446286..2446325; GGCGTATAAAACCATCACGCTTGGAAAAAATAAAAAGGAT
Schuch R & Piggot PJ (1994): DB RG OV
SpoVT; Negative; ND; ND; ND
Bagyan I, et al. (1996): DB
SigH; Promoter; -44:+5; 2445021..2445069; GTCACGGTGAAGGAATTCATTCCGTCGAAATCGAAACACTCATTATCCG
Wu JJ, et al. (1989): PE DP RG DB Wu JJ, et al. (1991): DP RG RO PE
Spo0A; Positive; -28:-13; 2445038..2445053; TCATTCCGTCGAAATC
Baldus JM, et al. (1994): FT Fujita M, et al. (2005): OV RG GS
Spo0A; Positive; -51:-33; 2445058..2445076; TAGTTTTGTCACGGTGAAG
Baldus JM, et al. (1994): FT Fujita M, et al. (2005): OV RG GS
Spo0A; Positive; -71:-52; 2445077..2445096; TAATTATGCCGAATGACCAC
Baldus JM, et al. (1994): FT Fujita M, et al. (2005): OV RG GS
Spo0A; Positive; -66:-97; 2445091..2445122; CGATGGGAGACTGGACAAAATTTAAGTAATTA
Baldus JM, et al. (1994): FT Fujita M, et al. (2005): OV RG GS
Terminator sequence; Absolute position; Position from stop codon; Free energy [kcal/mol]
Downstream of
GGATGGCTAGTCTGCAGTGCAGGCTAGCTTTTTTGTGCAAAAG >>>>>>>>>> <<<<<<<<<<
sigF
